PROK2
Organism: Homo sapiens
Identifier: Q9HC23
Protein name: Prokineticin-2

Regulation collected from pathway and interaction resources:
MAP3K2 (Mitogen-activated protein kinase kinase kinase 2) activates PROK2 [CA1, Cui2007, Wang; PMID 10818102]
STAT3 (Signal transducer and activator of transcription 3) induces transcription of PROK2 [ExTRI, NTNU.Curated; PMID 22528488]

Intercellular roles and location: ecm, extracellular, ligand, secreted